Edem3 (MGI:MGI:1914217)
Organism: Mus musculus
Type: Gene Ontology causal activity model

Annotated activities:
- Edem3 has mannosyl-oligosaccharide 1,2-alpha-mannosidase activity [direct assay: PMID 16431915]
- Edem3 acts causally upstream of or within glycoprotein catabolic process [direct assay: PMID 16431915]
- Edem3 acts causally upstream of or within proteasome-mediated ubiquitin-dependent protein catabolic process [direct assay: PMID 16431915]
Other statements:
- Edem3 (located in endoplasmic reticulum lumen) [direct assay: PMID 16431915]